KCNN4
Organism: Homo sapiens
Protein name: Intermediate conductance calcium-activated potassium channel protein 4

Ligands in cell-cell communication lists:
- CALM1 (Calmodulin-1): listed by CellTalkDB, LIANA consensus, LRdb, OmniPath ligrecextra, iTALK; PMID 29724949, 10026195